MIR1915 (Homo sapiens): relations recorded in Comparative Toxicogenomics Database

MIR1915 is affected by 17beta-estradiol [PMID 22403704]; DDT [PMID 22403704]; arecoline [PMID 21750350]; benzo[a]pyrene [PMID 22048643]; biphenyl-4-amine [PMID 24857880]; bisphenol A [PMID 22403704]; calcitriol [PMID 21592394]; morphine [PMID 20564181]; potassium bromate [PMID 30559759]; progesterone [PMID 30328349]; testosterone [PMID 21592394]; triclosan [PMID 30510588].